Reaction: 6 methylmalonyl-CoA (MNXM1107905) + propanoyl-CoA (MNXM1364266) = 6 CO2 (MNXM13) + 6-deoxyerythronolide B (MNXM2496) + 7 CoA (MNXM727276)
Not balanced or not checked.
Compounds:
- methylmalonyl-CoA (MNXM1107905; chebi:59916), C25H35N7O19P3S, charge -5, SMILES CC(C(=O)[O-])C(=O)SCCNC(=O)CCNC(=O)[C@H](O)C(C)(C)COP(=O)([O-])OP(=O)([O-])OC[C@H]1O[C@@H](N2C=NC3=C2N=CN=C3N)[C@H](O)[C@@H]1OP(=O)([O-])[O-]
- propanoyl-CoA (MNXM1364266; chebi:57392), C24H36N7O17P3S, charge -4, SMILES CCC(=O)SCCNC(=O)CCNC(=O)[C@H](O)C(C)(C)COP(=O)([O-])OP(=O)([O-])OC[C@H]1O[C@@H](N2C=NC3=C2N=CN=C3N)[C@H](O)[C@@H]1OP(=O)([O-])[O-]
- CO2 (MNXM13; chebi:16526), CO2, charge 0, SMILES O=C=O
- 6-deoxyerythronolide B (MNXM2496; chebi:16089), C21H38O6, charge 0, SMILES CC[C@H]1OC(=O)[C@H](C)[C@@H](O)[C@H](C)[C@@H](O)[C@@H](C)C[C@@H](C)C(=O)[C@H](C)[C@@H](O)[C@H]1C
- CoA (MNXM727276; chebi:57287), C21H32N7O16P3S, charge -4, SMILES CC(C)(COP(=O)([O-])OP(=O)([O-])OC[C@H]1O[C@@H](N2C=NC3=C2N=CN=C3N)[C@H](O)[C@@H]1OP(=O)([O-])[O-])[C@@H](O)C(=O)NCCC(=O)NCCS

The same reaction in each source database:
- ModelSEED: Propionyl-CoA + 6 Methylmalonyl-CoA = 7 CoA + 6 CO2 + 6-Deoxyerythronolide B

Names: Malonyl-CoA:propionyl-CoA malonyltransfersase (cyclizing); 6-deoxyerythronolide-B synthase
EC numbers: 2.3.1.94 (6-deoxyerythronolide-B synthase)
Source identifiers: ModelSEED rxn00667
MetaNetX MNXR134239
